Reaction class: Z-Z:*-C1b:C1a+C1b-C1a+C1b
KEGG reaction class RC01211 (atom-type changes at the reaction centre, the different atoms and the matched atoms)

Substrate-product pairs:
* L-Selenomethionine / Se-Adenosylselenomethionine

Reactions:
* ATP + L-Selenomethionine + H2O <=> Orthophosphate + Diphosphate + Se-Adenosylselenomethionine (R04771)

Orthologs:
* S-adenosylmethionine synthetase [EC:2.5.1.6] (K00789)
